PtlI, Cytochrome P450 (MITE MITE0000064; uniprot Q82IY3, genpept BAC70710.1)

Organism: Streptomyces avermitilis MA-4680 = NBRC 14893
Cluster: pentalenolactone (MIBiG BGC0000678)
Cofactors: Heme, Fe

Reaction 1: oxidation. Catalyzes oxidation of pentalen-13-al in the neopentalenolactone pathway
  CC1=CC2CC(C)(C)C[C@@]23[C@H](C)CC[C@@H]13 => C[C@@H]1CC[C@H]2C(C=O)=CC3CC(C)(C)C[C@]312 (Conversion of pentalenene to pentalen-13-al) [intermediate]
  reaction SMARTS: [#6:1]-[#6:2]1-[#6@:15]2-[#6@:10]3(-[#6@@:11](-[#6:13]-[#6:14]\2)/[#6:12])-[#6:4](-[#6:5]-[#6:6](-[#6:9]/3)(-[#6:8])-[#6:7])-[#6:3]=1>>[#6:12]/[#6@:11]1-[#6@@:10]23-[#6@:15](-[#6:2](=[#6:3]-[#6:4]-2-[#6:5]-[#6:6](-[#6:9]/3)(-[#6:7])-[#6:8])-[#6:1]=[#8])\[#6:14]-[#6:13]-1
  Rhea 31699, EC 1.14.15.32
  evidence: In vitro assay, Knock-out studies; doi:10.1021/ja0639214

References: doi:10.1021/ja0639214